Equation: N-formyl-L-glutamate + H2O = formate + L-glutamate
Left side:
- N-formyl-L-glutamate [N-formyl-L-glutamate(2−)]: CHEBI:17684; formula C6H7NO5, charge -2; SMILES O=CN[C@@H](CCC(=O)[O-])C(=O)[O-]
- H2O [water]: CHEBI:15377; formula H2O, charge 0; SMILES O
Right side:
- formate: CHEBI:15740; formula CHO2, charge -1; SMILES O=C[O-]
- L-glutamate [L-glutamate(1−)]: CHEBI:29985; formula C5H8NO4, charge -1; SMILES [NH3+][C@@H](CCC(=O)[O-])C(=O)[O-]
Reaction SMILES (left to right): [H]C(=O)N[C@@H](CCC(=O)[O-])C(=O)[O-].[H]O[H]>>[H]C(=O)[O-].[NH3+][C@@H](CCC(=O)[O-])C(=O)[O-]
Status: approved, chemically balanced.

Enzymes curated in Swiss-Prot (2 proteins, 2 organisms):
- Pseudomonas aeruginosa (strain ATCC 15692 / DSM 22644 / CIP 104116 / JCM 14847 / LMG 12228 / 1C / PRS 101 / PAO1): hutG (Q9HU92; physiological direction left-to-right; experimental; PMID:16475788)
- Pseudomonas putida (Arthrobacter siderocapsulatus): hutG (O31201; physiological direction left-to-right; experimental; PMID:3308850)

Literature: PMID:6414521, PMID:3308850

Enzyme classification: EC 3.5.1.68, N-formylglutamate deformylase
Gene Ontology function: GO:0050129 N-formylglutamate deformylase activity
Cross-references: MetaCyc N-FORMYLGLUTAMATE-DEFORMYLASE-RXN; KEGG R00525
Rhea entry RHEA:12476.
